MNXR166319: NADPH--hemoprotein reductase

Reaction: 2 oxidized [cytochrome P450] (MNXM1090931) + NADPH (MNXM738702) = 2 reduced [cytochrome P450] (MNXM1090932) + NADP(+) (MNXM5)
Not balanced or not checked.
EC numbers: 1.6.2.4 (NADPH--hemoprotein reductase)

The same reaction in each source database:
- Rhea 24040: 2 oxidized [cytochrome P450] + NADPH = 2 reduced [cytochrome P450] + NADP(+) + H(+)
